Relations of Homo sapiens CMSS1 in Comparative Toxicogenomics Database, through Pathway Commons
This database curates links between chemicals and genes. Its gene-to-gene pairs are inferred by rule, often only because both genes are linked to the same chemical, so the cited papers may not show a direct effect.

CMSS1 has its expression controlled by INS [PMID 28628672].
CMSS1 has its state changed by AQP7 [PMID 11972053, 32406909]; AQP9 [PMID 11972053, 19341753, 32406909]; AS3MT [PMID 28537708, 32406909]; CTSL [PMID 23968587, 32406909]; GSTO1 [PMID 16930657, 32406909]; PNP [PMID 12928150, 19248796, 32406909]; SLCO1B1 [PMID 16479312, 32406909].
CMSS1 is affected by 3-isobutyl-1-methyl-7H-xanthine [PMID 28628672]; 4-phenylbutyric acid [PMID 14583596]; Arsenic [PMID 25304211]; N-Nitrosopyrrolidine [PMID 32234424]; O-methyleugenol [PMID 32234424]; Resveratrol [PMID 19167446]; aflatoxin B1 [PMID 20106945, 21632981, 21641981, 27153756]; all-trans-retinoic acid [PMID 33167477]; aristolochic acid A [PMID 33212167]; arsenite(3-) [PMID 32406909]; benzo[a]pyrene [PMID 20064835, 20106945, 21632981, 22316170, 26238291]; benzo[a]pyrene diol epoxide I [PMID 20382639, 26238291]; bis(2-chloroethyl) sulfide [PMID 25102026]; bisphenol A [PMID 28505145, 28628672, 30903817, 31601247]; bisphenol F [PMID 28628672]; calcitriol [PMID 21592394]; cisplatin [PMID 19561079, 27392435]; coumestrol [PMID 19167446]; cyclosporin A [PMID 20106945, 25562108, 27989131]; deguelin [PMID 33512557]; dexamethasone [PMID 28628672]; dicrotophos [PMID 28302478]; diethylstilbestrol [PMID 36621641]; ethyl methanesulfonate [PMID 23649840]; formaldehyde [PMID 23649840].
CMSS1 is affected by fulvestrant [PMID 31601247]; indometacin [PMID 28628672]; ivermectin [PMID 32959892]; methyl methanesulfonate [PMID 23649840]; perfluorononanoic acid [PMID 32588087]; ribonucleotide; rotenone [PMID 33512557]; sunitinib [PMID 31533062]; testosterone [PMID 21592394]; tunicamycin [PMID 29453283]; valproic acid [PMID 29154799].
CMSS1 is in a complex with G3BP1.